hsa-miR-5580-5p
Homo sapiens, miRTarBase

Content: experimentally tested microRNA to target interactions; genes are those of the organism named

Weak evidence from HITS-CLIP, PMID 19536157 (6):
- ARID3B (AT-rich interaction domain 3B)
- ATP5MF-PTCD1 (ATP5MF-PTCD1 readthrough)
- PPM1F (protein phosphatase, Mg2+/Mn2+ dependent 1F)
- PTCD1 (pentatricopeptide repeat domain 1)
- PTGR2 (prostaglandin reductase 2)
- TYRO3 (TYRO3 protein tyrosine kinase)

Weak evidence from HITS-CLIP, PMID 23313552 (4):
ADAM17, RAB30, SERPINH1, ZNF33A

Weak evidence from HITS-CLIP, PMID 23824327 (10):
- ARHGAP22 (Rho GTPase activating protein 22)
- MINDY2 (MINDY lysine 48 deubiquitinase 2)
- FICD (FIC domain protein adenylyltransferase)
- RAB4A (RAB4A, member RAS oncogene family)
- ZNF793 (zinc finger protein 793)
- ART4 (ADP-ribosyltransferase 4 (inactive) (Dombrock blood group))
- IPO9 (importin 9)
- ESRRG (estrogen related receptor gamma)
- ZNF708 (zinc finger protein 708)
- NPTX1 (neuronal pentraxin 1)

Weak evidence from HITS-CLIP, PMID 24906430 (1):
RAB7A

Weak evidence from HITS-CLIP, PMID 28735896 (1):
ITPA

Weak evidence from PAR-CLIP, PMID 20371350 (4):
BACH1, MICAL2, PCNA, CSF1

Weak evidence from PAR-CLIP, PMID 21572407 (1):
MCRIP2

Weak evidence from PAR-CLIP, PMID 22012620 (4):
- C6orf89 (chromosome 6 open reading frame 89)
- ITFG2 (integrin alpha FG-GAP repeat containing 2)
- NAT10 (N-acetyltransferase 10)
- PLEKHA2 (pleckstrin homology domain containing A2)

Weak evidence from PAR-CLIP, PMID 22291592 (1):
PADI1

Weak evidence from PAR-CLIP, PMID 23446348 (1):
ORC5

Weak evidence from PAR-CLIP, PMID 23592263 (4):
- TEAD1 (TEA domain transcription factor 1)
- NDOR1 (NADPH dependent diflavin oxidoreductase 1)
- ADAR (adenosine deaminase RNA specific)
- USP37 (ubiquitin specific peptidase 37)

Weak evidence from PAR-CLIP, PMID 24398324 (2):
TXNIP, MAPK8IP3

Weak evidence from PAR-CLIP, PMID 26701625 (9):
TCF3, SDHAF2, GIGYF1, CEP170B, ADGRB2, NCLN, SOCS7, NFIX, CBX8

Weak evidence from PAR-CLIP, PMID 27292025 (3):
- ADAM22 (ADAM metallopeptidase domain 22)
- HIVEP3 (HIVEP zinc finger 3)
- TIMM8A (translocase of inner mitochondrial membrane 8A)
